# LysR family transcriptional regulator, activator of insecticidal toxin
KEGG ortholog K19618
Symbol: fitG

## Pathways
Two-component system (map02020)

## Functional classification
KEGG Orthology (KO) > Brite Hierarchies > Protein families: genetic information processing > Transcription factors
Transcription factors > Prokaryotic type > Helix-turn-helix > LysR family

## Cross-references
COG: COG0583

## References
Pechy-Tarr M et al. Molecular analysis of a novel gene cluster encoding an insect toxin in plant-associated strains of Pseudomonas fluorescens. Environ Microbiol 10:2368-86 (2008) doi:10.1111/j.1462-2920.2008.01662.x
Pechy-Tarr M et al. Control and host-dependent activation of insect toxin expression in a root-associated biocontrol pseudomonad. Environ Microbiol 15:736-50 (2013) doi:10.1111/1462-2920.12050
